Pathway figure: Prediction of CIAPIN1 (Cytokine-Induced Apoptosis Inhibitor 1) Signaling Pathway and Its Role in Cholangiocarcinoma Metastasis
Paper: Prediction of CIAPIN1 (Cytokine-Induced Apoptosis Inhibitor 1) Signaling Pathway and Its Role in Cholangiocarcinoma Metastasis. Son Dinh An Truong, et al. J Clin Med. 2022 Jul;11(13):3826. PMC9267148, F11
Candidate Homo sapiens genes, from OCR of the figure and alias matching: TGFB1, SMAD3, SKIL, TGFBR1, SKI, ZFYVE9
Candidate Mus musculus genes, from OCR of the figure and alias matching: Tgfb1, Smad3, Skil, Tgfbr1, Ski, Zfyve9

Caption: Involvement of CIAPIN1 and related proteins in networks of protein–chemotherapeutic drug interaction. (a) The interactive 3D viewer illustrates the highest Vina score of binding mode and represents positions of protein–ligand docking at their pocket binding sites. Blue cartoon ribbons represent the CIAPIN1 protein interface to the doxorubicin ligand (ball and stick). The interaction bond is presented by the dashed line. (b) Protein–chemical interaction of CIAPIN1 (bold blue circle), related proteins (blue circles), and chemotherapeutic drugs cisplatin, 5-fluorouracil, gemcitabine, and doxorubicin (red circles). Thicker lines represent strong associations. Thin lines represent weak associations.
